BSCL2 (Homo sapiens): relations recorded in Comparative Toxicogenomics Database
Gene-to-gene relations here were derived automatically, often by joining two papers through a shared chemical. They need not mean that one gene acts on the other.

BSCL2 is affected by CGP 52608 [PMID 28238834]; Selenium [PMID 19244175]; Vitamin E [PMID 19244175]; aflatoxin B1 [PMID 27153756]; antimycin A [PMID 33512557]; benzo[a]pyrene [PMID 19770486, 21632981, 22003191, 27901495]; cisplatin [PMID 22003191, 27392435, 34626751]; cyclosporin A [PMID 20106945]; fonofos [PMID 22847954]; methyl methanesulfonate [PMID 22003191, 23649840]; methylmercury chloride [PMID 27188386]; mifepristone [PMID 17584828]; parathion [PMID 22847954]; quercetin [PMID 21632981]; sunitinib [PMID 31533062]; temozolomide [PMID 31758290]; terbufos [PMID 22847954]; valproic acid [PMID 17292431, 23179753, 25979313, 27188386].
BSCL2 is in a complex with RORA.